Reaction: 2-Hydroxy-6-ketononatrienedioate (MNXM1371005) + H(+) (MNXM1) = (2E)-3-(2,3-dihydroxyphenyl)prop-2-enoate (MNXM726801) + O2 (MNXM735438)
Mass and charge balanced.

The same reaction in each source database:
- ModelSEED: O2 + 2,3-dihydroxicinnamic acid = H+ + 2-Hydroxy-6-ketononatrienedioate

Names: R06788; (2E)-3-(2,3-dihydroxyphenyl)prop-2-enoate:oxygen 1,2-oxidoreductase (decyclizing); 2,3-dihydroxy-beta-phenylpropionate oxygenase; 2,3-dihydroxy-beta-phenylpropionic dioxygenase; 3-(2,3-dihydroxyphenyl)propanoate:oxygen 1,2-oxidoreductase; 3-(2,3-dihydroxyphenyl)propanoate:oxygen 1,2-oxidoreductase (decyclizing); 3-carboxyethylcatechol 2,3-dioxygenase
EC numbers: 1.13.11.16 (3-carboxyethylcatechol 2,3-dioxygenase)
Source identifiers: ModelSEED rxn04603
MetaNetX MNXR198111
